HTRA1 (HtrA serine peptidase 1)
Signalling relations curated in SPIKE. Organism: Homo sapiens.

- Interacts with: TENT5A (IP) [PMID 15231748, 16713569]; GRB2 (Y2H) [PMID 17145710]